Relations of Homo sapiens MTCH2 in Comparative Toxicogenomics Database, through Pathway Commons
Gene-to-gene relations here were derived automatically, often by joining two papers through a shared chemical. They need not mean that one gene acts on the other.

MTCH2 has its expression controlled by FGF2 [PMID 37664457].
MTCH2 is affected by 2,3,7,8-tetrachlorodibenzodioxine [PMID 19684285]; 2-amino-14,16-dimethyloctadecan-3-ol [PMID 32044396]; Bisphenol B [PMID 34186270]; CD437 [PMID 12958071]; CGP 52608 [PMID 28238834]; N(alpha)-methyl-L-tryptophan [PMID 31054353]; Selenium [PMID 19244175]; Vitamin E [PMID 19244175]; acrolein [PMID 32699268]; aflatoxin B1 [PMID 20106945]; all-trans-retinoic acid [PMID 33167477]; alpha-pinene [PMID 32699268]; atrazine [PMID 22378314]; benzo[a]pyrene [PMID 21632981, 26238291, 27901495]; bisphenol A [PMID 37567409]; bisphenol F [PMID 34186270]; cisplatin [PMID 27392435]; cobalt dichloride [PMID 19320972]; copper(II) sulfate [PMID 19549813, 21595052]; cycloheximide [PMID 19684285]; cyclosporin A [PMID 20106945, 25562108, 27989131]; isotretinoin [PMID 20436886]; ivermectin [PMID 32959892]; ketoconazole [PMID 36621641]; ozone [PMID 32699268].
MTCH2 is affected by paracetamol [PMID 17562736, 25704631, 29067470]; ribonucleotide; thapsigargin [PMID 22378314]; tunicamycin [PMID 22378314]; urethane [PMID 28818685]; valproic acid [PMID 23179753, 29154799]; volatile organic compound [PMID 32699268].
MTCH2 is in a complex with RORA.